Target: hsa-miR-374b*
Organism: Homo sapiens
Identifier: MIMAT0004956

Regulation collected from pathway and interaction resources:
- NFATC1 (Nuclear factor of activated T-cells, cytoplasmic 1) induces transcription of hsa-miR-374b* [TransmiR; PMID 24335970]